prostaglandin H1 = prostaglandin E1
Rhea reaction RHEA:50436

Left side:
- prostaglandin H1 [prostaglandin H1(1−)]: CHEBI:90793; formula C20H33O5, charge -1; SMILES CCCCC[C@H](O)/C=C/[C@@H]1[C@@H](CCCCCCC(=O)[O-])[C@@H]2C[C@H]1OO2
Right side:
- prostaglandin E1 [prostaglandin E1(1−)]: CHEBI:57397; formula C20H33O5, charge -1; SMILES CCCCC[C@H](O)/C=C/[C@H]1[C@H](O)CC(=O)[C@@H]1CCCCCCC(=O)[O-]
Reaction SMILES (left to right): CCCCC[C@H](O)/C=C/[C@@H]1[C@@H](CCCCCCC(=O)[O-])[C@@H]2C[C@H]1OO2>>CCCCC[C@H](O)/C=C/[C@H]1[C@H](O)CC(=O)[C@@H]1CCCCCCC(=O)[O-]
Status: approved, chemically balanced.

Literature: PMID:22442685, PMID:20347284, PMID:11939906
